# Milrinone Drug Metabolism (SMP0130687, PW132355)

Organism: Homo sapiens
Category: Metabolite Pathway / Metabolic

## Description
Milrinone is a drug that is not metabolized by the human body as determined by current research and biotransformer analysis. Milrinone passes through the liver and is then excreted from the body mainly through the kidney.

## Proteins
Solute carrier organic anion transporter family member 1B1 (SLCO1B1, Q9Y6L6)

## Compounds and other labels in the diagram
Liver; Milrinone

## References
PMID 29126136, PMID 10358072, PMID 10601278, PMID 10644574